Mucosal barrier integrity and inflammation
Keeping track of the growing number of biological functions of chitin and its interaction partners in biomedical research. Bjørn EV Koch, et al. Glycobiology. 2015 May;25(5):469-482. PMC4373397, F2

Murine in vivo observations of chitin immune-stimulating effects: The experimental approaches have generally been based on delivering chitin particles in liquid suspensions by one of the following routes: (i) intranasal or intratracheal delivery followed by broncheoalveolar lavage (BAL) analysis and histological examinations of lung tissue, (ii) IP injection followed by analysis of peritoneal lavage cell composition or (iii) gastrointestinal delivery by oral gavage followed by histological examination of mucosal barrier integrity and inflammation. In the lung, recent studies established a profound impact of epithelial derived signals, which hitherto have not been studied in other tissues. Repeated delivery with large chitin particles (LCPs) well above phagocytosable size induced IL-25, IL-33 and TSLP, which, via innate ILC2, induced type 2 innate immune responses characterized by tissue eosinophilia and alternative macrophage activation (M2). At the same time, ILC2s exerted an inhibiting effect on type 1 responses which would otherwise be driven by IL-17A released from γδ T cells (). Airway epithelial cells, upon binding of CMP, release CCL2 which further drive M2 (), and CMP was observed to induce the production of IL-10 in BAL macrophages (). Single exposure to LCPs leads to an IL-17A driven type 1 immune response which is strongly dependent on TLR-2. It is not known which cells are responsible for perceiving the chitin particles (, ). In the peritoneum single exposure to CMP leads to phagocytosis-dependent proinflammatory signaling characterized by induction of TNF-α and inducible nitric oxide synthase while downregulating IL-10 expression. LCP induces tissue eosinophilia and M2 characterized by arginase 1 induction by a signaling pathway affected by CHTR2 (). The possible signaling influence from the mesothelial cells lining the peritoneal cavity was not investigated. In murine colitis models, CMPs stimulated the accumulation of IL-10 producing cells, presumably alternatively activated macrophages, both at inflamed and non-inflamed sites. They have been shown in vitro to be internalized by dendritic cells which are then thought to stimulate IFN-γ production from CD4+ T cells (CD4+TCs) in the mesenteric lymph nodes (MLN) (). Furthermore, CMPs inhibited adherence and invasion of adherent invasive E. coli in IECs ().

Text mining of the figure suggests these Homo sapiens genes: IL25, IL33, TSLP, EOS, CCL2, IL1B, CD4, MLN
Text mining of the figure suggests these Mus musculus genes: Tslp, Ccl2, Cd4
